Organism: Streptococcus pneumoniae serotype 4 (strain ATCC BAA-334 / TIGR4)

Member: Bifunctional protein GlmU, gene glmU (SP_0988), UniProt Q97R46, EC 2.7.7.23, 2.3.1.157
  alpha-D-glucosamine 1-phosphate + acetyl-CoA = N-acetyl-alpha-D-glucosamine 1-phosphate + CoA + H(+) [RHEA:13725]
  N-acetyl-alpha-D-glucosamine 1-phosphate + UTP + H(+) = UDP-N-acetyl-alpha-D-glucosamine + diphosphate [RHEA:13509]
  Cofactors: Mg(2+), Ca(2+)
  Location: Cytoplasm
  Evidence for the pathway: by sequence model

Pathway: LPS lipid A biosynthesis (bacterial outer membrane biogenesis) in Streptococcus pneumoniae serotype 4 (strain ATCC BAA-334 / TIGR4).
